Ortholog: gap junction beta-7 protein
KEGG ortholog K07626
Symbol: GJB7, CX25

## Functional classification
  KEGG Orthology (KO) > Not Included in Pathway or Brite > Unclassified: signaling and cellular processes > Structural proteins

## Genes in model organisms
  Homo sapiens (human): GJB7
  Danio rerio (zebrafish): gjb7

## References
  Bondarev I et al. Cloning and functional expression of a novel human connexin-25 gene. Cell Commun Adhes 8:167-71 (2001) PMID:12064583
